MNXR102817: Phosphatidylinositol-5-phosphate 3-kinase

Reaction: ATP (MNXM3) + 1-phosphatidyl-1D-myo-inositol 5-phosphate(3-) (MNXM726048) = ADP (MNXM40333) + 1-phosphatidyl-1D-myo-inositol 3,5-bisphosphate(5-) (MNXM731565)
Not balanced or not checked.

The same reaction in each source database:
- BiGG PI5P3K_cho (Phosphatidylinositol-5-phosphate 3-kinase): ADP C10H12N5O10P2 + H+ + 1-phosphatidyl-1D-myo-inositol 3,5-bisphosphate(5-) = ATP C10H12N5O13P3 + 1-phosphatidyl-1D-myo-inositol 5-phosphate(3-)
- BiGG RE2973G (RE2973): ADP C10H12N5O10P2 + H+ + 1-phosphatidyl-1D-myo-inositol 3,5-bisphosphate(5-) = ATP C10H12N5O13P3 + 1-phosphatidyl-1D-myo-inositol 5-phosphate(3-)
- BiGG RE2973N (RE2973): ADP C10H12N5O10P2 + H+ + 1-phosphatidyl-1D-myo-inositol 3,5-bisphosphate(5-) = ATP C10H12N5O13P3 + 1-phosphatidyl-1D-myo-inositol 5-phosphate(3-)
- BiGG RE2973R (RE2973): H+ + ADP C10H12N5O10P2 + 1-phosphatidyl-1D-myo-inositol 3,5-bisphosphate(5-) = ATP C10H12N5O13P3 + 1-phosphatidyl-1D-myo-inositol 5-phosphate(3-)
